Regulon: FabT regulon
Organism: Lactobacillus fermentum IFO 3956
Source: RegPrecise 3
Regulator type: Transcription factor
Regulation mode: repressor
Size: 12 genes in 1 operons
Method: comparative genomics reconstruction; positions are relative to the first gene's start codon
Biological process: Fatty acid biosynthesis
Effector: Long-chain acyl-ACP
Regulator family: MarR
Regulator locus tag: LAF_0309
Regulog: FabT - Lactobacillaceae

Regulated operons:
- fabT-fabH-acpP-fabD-fabG-fabF-accB-fabZ-accC-accD-accA-fabI. Site: ATTTTGATATTCAAATT at -54 (score 6). Genes: fabT (LAF_0309): Fatty acid biosynthesis transcriptional regulator FabT, MarR family; fabH (LAF_0310): 3-oxoacyl-[acyl-carrier-protein] synthase, KASIII (EC 2.3.1.41); acpP (LAF_0311): Acyl carrier protein; fabD (LAF_0312): Malonyl CoA-acyl carrier protein transacylase (EC 2.3.1.39); fabG (LAF_0313): 3-oxoacyl-[acyl-carrier protein] reductase (EC 1.1.1.100); fabF (LAF_0314): 3-oxoacyl-(acyl-carrier-protein) synthase; accB (LAF_0315): Biotin carboxyl carrier protein of acetyl-CoA carboxylase (EC 6.4.1.2); fabZ (LAF_0316): (3R)-hydroxymyristoyl-[acyl carrier protein] dehydratase (EC 4.2.1.-); accC (LAF_0317): Biotin carboxylase of acetyl-CoA carboxylase (EC 6.3.4.14); accD (LAF_0318): Acetyl-coenzyme A carboxyl transferase beta chain (EC 6.4.1.2); accA (LAF_0319): Acetyl-coenzyme A carboxyl transferase alpha chain (EC 6.4.1.2); fabI (LAF_0320): Enoyl-[acyl-carrier-protein] reductase [NADH] (EC 1.3.1.9).
